Pathway: GMP biosynthesis via salvage pathway
Organism: Escherichia coli (strain UTI89 / UPEC)

Class: Purine metabolism

Sub-pathway: GMP from guanine
Step 1 of 1: Xanthine-guanine phosphoribosyltransferase, gene gpt (UTI89_C0278), UniProt Q1RFT3, EC 2.4.2.-, 2.4.2.22
  guanine + 5-phospho-alpha-D-ribose 1-diphosphate => GMP + diphosphate [RHEA:25424]
  xanthine + 5-phospho-alpha-D-ribose 1-diphosphate => XMP + diphosphate [RHEA:10800]
  hypoxanthine + 5-phospho-alpha-D-ribose 1-diphosphate => IMP + diphosphate [RHEA:17973]
  Cofactors: Mg(2+)
  Location: Cell inner membrane; Peripheral membrane protein
  Function: Purine salvage pathway enzyme that catalyzes the transfer of the ribosyl-5-phosphate group from 5-phospho-alpha-D-ribose 1-diphosphate (PRPP) to the N9 position of the 6-oxopurines guanine and xanthine to form the corresponding ribonucleotides GMP (guanosine 5'-monophosphate) and XMP (xanthosine 5'-monophosphate), with the release of PPi. To a lesser extent, also acts on hypoxanthine.
  Evidence for the pathway: by sequence model
